Curated chemical-gene interactions, Comparative Toxicogenomics Database
Organism: organism not stated

The compound results in decreased expression of:
- ICAM1, VCAM1 (PMID 22269387)

Effects on cell and tissue processes:
- the compound affects peristalsis, in Gastrointestinal Tract (PMID 19016407)

Compound: peoniflorin (MeSH C015423)
